MNXR191369: carboxylesterase

Reaction: 3-(2,2-dichlorovinyl)-2,2-dimethylcyclopropanecarboxylic acid (MNXM1105845) + (3-phenoxyphenyl)methanol (MNXM4917) = (-)-trans-permethrin (MNXM4896) + H2O (WATER)
Mass and charge balanced.
Compounds:
- 3-(2,2-dichlorovinyl)-2,2-dimethylcyclopropanecarboxylic acid (MNXM1105845; chebi:39308), C8H10Cl2O2, charge 0, SMILES CC1(C)C(C=C(Cl)Cl)C1C(=O)O
- (3-phenoxyphenyl)methanol (MNXM4917; chebi:62527), C13H12O2, charge 0, SMILES OCC1=CC(OC2=CC=CC=C2)=CC=C1
- (-)-trans-permethrin (MNXM4896; chebi:62523), C21H20Cl2O3, charge 0, SMILES CC1(C)[C@@H](C=C(Cl)Cl)[C@@H]1C(=O)OCC1=CC(OC2=CC=CC=C2)=CC=C1
- H2O (WATER; mnx:WATER), H2O, charge 0, SMILES [H]O[H]
EC numbers: 3.1.1.1 (carboxylesterase); 3.1.1.7 (acetylcholinesterase); 3.1.1.8 (cholinesterase); 3.1.1.88 (pyrethroid hydrolase)

The same reaction in each source database:
- SABIO-RK 9986: H2O + trans-Permethrin = 3-Phenoxybenzyl alcohol + trans-Dichlorochrysanthemic acid
